Relations of Homo sapiens MIR5572 in Comparative Toxicogenomics Database, through Pathway Commons

MIR5572 is affected by aflatoxin B1 [PMID 30157460].